MRPS23 (mitochondrial ribosomal protein S23)
Signalling relations curated in SPIKE. Organism: Homo sapiens.

- Interacts with: ATG12 (Y2H) [PMID 17145710, 17353931]; VHL (Y2H) [PMID 17145710]